MNXR197229: RXNQT-4350.c

Reaction: indol-3-ylacetothiohydroxamate-O-sulfonate = sulfate + indolylmethylisothiocyanate
Mass and charge balanced.
Compounds:
- indol-3-ylacetothiohydroxamate-O-sulfonate (MNXM1372489; seedM:cpd24359), C10H8N2O4S2, charge -2, SMILES O=S(=O)([O-])O[N-]C(=S)CC1=CNC2=CC=CC=C12
- sulfate (MNXM58; chebi:16189), O4S, charge -2, SMILES O=S(=O)([O-])[O-]
- indolylmethylisothiocyanate (MNXM7445; metacycM:CPDQT-429), C10H8N2S, charge 0, SMILES S=C=NCC1=CNC2=C1C=CC=C2

The same reaction in each source database:
- ModelSEED rxn27074 (RXNQT-4350.c): indol-3-ylacetothiohydroxamate-O-sulfonate = Sulfate + indol-3-ylmethylisothiocyanate
